Reaction: H(+) (MNXM1) + 25-hydroxyvitamin D2 (MNXM734758) + O2 (MNXM735438) + NADPH (MNXM738702) = (24R)-24,25-Dihydroxyvitamin D2/(24R)-24,25-dihydroxyergocalciferol (MNXM30723) + NADP(+) (MNXM5) + H2O (WATER)
Mass and charge balanced.

The same reaction in each source database:
- BiGG: H2O H2O + Nicotinamide adenine dinucleotide phosphate + 24R,25-Dihyoxyvitamin D2 = H+ + Nicotinamide adenine dinucleotide phosphate - reduced + O2 O2 + 25-Hydroxyvitamin D2
- VMH: O2 + h + Nicotinamide adenine dinucleotide phosphate - reduced + 25-Hydroxyvitamin D2 => Water + 24R,25-Dihyoxyvitamin D2 + Nicotinamide adenine dinucleotide phosphate

Names: 24R-Vitamin D-25-hydroxylase (D2)

Source identifiers: BiGG 24_25VITD2Hm, VMH 24_25VITD2Hm
MetaNetX MNXR94735
